CIN8 (SGD:S000000787)
Organism: Saccharomyces cerevisiae S288C
Type: Gene Ontology causal activity model

Annotated activities:
- CIN8 has microtubule motor activity [genetic interaction: PMID 1618910]
- CIN8 has minus-end-directed microtubule motor activity [direct assay: PMID 21350123]
- CIN8 acts in mitotic spindle elongation [mutant phenotype: PMID 9813090]
- CIN8 acts in meiotic sister chromatid segregation [mutant phenotype: PMID 31964755]
- CIN8 acts in regulation of mitotic sister chromatid segregation [direct assay: PMID 31253793]
- CIN8 acts causally upstream of or within centromere clustering (part of mitotic metaphase) [mutant phenotype: PMID 16533946]
- CIN8 acts in mitotic sister chromatid segregation [genetic interaction: PMID 7860634]
- CIN8 acts in mitotic spindle assembly [mutant phenotype: PMID 9813090]
- CIN8 acts in initial mitotic spindle pole body separation [genetic interaction: PMID 1618910]
- CIN8 acts in microtubule depolymerization [mutant phenotype: PMID 19041752]
- CIN8 has plus-end-directed microtubule motor activity [direct assay: PMID 21350123]
Other statements:
- CIN8 (active in mitotic spindle midzone) [direct assay: PMID 16533946]
- CIN8 (located in astral microtubule) [mutant phenotype: PMID 19041752]
- CIN8 (located in kinetochore microtubule) [direct assay: PMID 19041752]
- CIN8 (located in kinetochore) [direct assay: PMID 11511347]
- CIN8 (located in mitochondrion) [high throughput direct assay: PMID 16823961]
- CIN8 (located in spindle microtubule) [direct assay: PMID 11511347]